Compound: 2'-Phosphoadenylylsulfate
KEGG compound C03568

Properties:
- Formula: C10H15N5O13P2S
- Exact mass: 506.9862
- Mol weight: 507.2643

Cross-references:
- PubChem: 6360
- ChEBI: 848
- NIKKAJI: J2.742.982C
